MNXR196992: reaction in the MetaNetX namespace

Reaction: (2Z,4E)-2-hydroxy-6-oxo-(4-bromophenoxy)-hexa-2,4-dienoate = 2-pyrone-6-carboxylate + 4-bromophenol
Mass and charge balanced.

The same reaction in each source database:
- ModelSEED rxn48015: (2Z,4E)-2-hydroxy-6-oxo-(4-bromophenoxy)-hexa-2,4-dienoate = 4-Bromophenol + 2-pyrone-6-carboxylate
